Organism: Mus musculus
Source: TRRUST v2
Content: regulatory links found by sentence-based text mining and checked by hand

Targets, direction not stated (1):
- Th (tyrosine hydroxylase): PMID 12670698

Transcription factor: Hoxa4 (homeobox A4)
